Complex: AR-PRPF6 complex
Species: Homo sapiens
Database: CORUM
Description: PRPF6 enhances the ligand-independent AF-1 function (transcription activation function) of the androgen receptor (AR) but does not affect ligand-dependent AF-2 activity.
Synonyms: AR-ANT-1 complex
Functions: nucleus; response to testosterone; positive regulation of DNA-templated transcription; cellular response to steroid hormone stimulus
Drugs: Using luciferase reporter gene experiments in ALVA-41 human prostatic cancer cells or COS-7 cells, it was shown that (the non-FDA approved drug) dihydrotestosterone (DHT) increases the transactivation activity of the AR-PRPF6 complex (PMID: 12039962).
Cell line: COS-7 cells
Purification: coimmunoprecipitation
Reference: PMID 12039962

Subunits (2):
- PRPF6 (pre-mRNA processing factor 6): Pre-mRNA-processing factor 6
- AR (androgen receptor): Androgen receptor
